ntrk3b (ZFIN:ZDB-GENE-010126-4)
GO-CAM causal activity model. Organism: Danio rerio.

Annotated activities:
- ntrk3b acts causally upstream of or within cell surface receptor signaling pathway [curator inference: PMID 9520329]
- ntrk3b has neurotrophin receptor activity [sequence similarity: PMID 9520329]
Other statements:
- ntrk3b (located in plasma membrane) [curator inference: PMID 9520329]